Reaction: (2Z,6E)-farnesyl-diphosphate:isopentenyl-diphosphate cistransferase (adding 9-11 isopentenyl units)
KEGG reaction R09731

Equation:
2-cis,6-trans-Farnesyl diphosphate + n Isopentenyl diphosphate <=> n Diphosphate + trans,polycis-Polyprenyl diphosphate

Compounds:
- Diphosphate (C00013, H4P2O7)
- Isopentenyl diphosphate (C00129, C5H12O7P2)
- 2-cis,6-trans-Farnesyl diphosphate (C16826, C15H28O7P2)
- trans,polycis-Polyprenyl diphosphate (C19853, C15H28O7P2(C5H8)n)

Substrate-product pairs:
- Isopentenyl diphosphate / trans,polycis-Polyprenyl diphosphate (RC00279)
- 2-cis,6-trans-Farnesyl diphosphate / trans,polycis-Polyprenyl diphosphate (RC02839)

Pathways:
- Terpenoid backbone biosynthesis (map00900)
- Biosynthesis of secondary metabolites (map01110)

Enzymes:
- trans,polycis-polyprenyl diphosphate synthase [(2Z,6E)-farnesyl diphosphate specific] (EC 2.5.1.88)

Orthologs:
- trans,polycis-polyprenyl diphosphate synthase (K21273)
